beta-L-Rha-(1->4)-alpha-D-GlcNAc-PP-Und (cpd47302) in ModelSEED biochemistry

formula C69H113NO16P2, charge -2, mass 1274.596; SMILES CC(=O)N[C@H]1[C@@H](OP(=O)([O-])OP(=O)([O-])OC/C=C(/C)CC/C=C(/C)CC/C=C(/C)CC/C=C(/C)CC/C=C(/C)CC/C=C(/C)CC/C=C(/C)CC/C=C(/C)CC/C=C(\C)CC/C=C(\C)CCC=C(C)C)O[C@H](CO)[C@@H](O[C@H]2O[C@@H](C)[C@H](O)[C@@H](O)[C@H]2O)[C@@H]1O; InChIKey ILEUMOHGJLLHBD-CICHUGMHSA-L

Synonyms: beta-L-rhamnopyranosyl-(1->4)-N-acetyl-alpha-D-glucosaminyl-diphospho-ditrans,octacis-undecaprenol

MetaCyc CPD-24288

Formed in:
- Undecaprenyl diphospho N-acetyl-glucosamine + dTDP-rhamnose <=> H+ + dTDP + beta-L-Rha-(1->4)-alpha-D-GlcNAc-PP-Und (rxn60103)
Consumed in:
- UDP-N-acetylglucosamine + beta-L-Rha-(1->4)-alpha-D-GlcNAc-PP-Und <=> UDP + H+ + beta-D-GlcNAc-(1->3)-beta-L-Rha-(1->4)-alpha-D-GlcNAc-PP-Und (rxn59492)
- dTDP-rhamnose + beta-L-Rha-(1->4)-alpha-D-GlcNAc-PP-Und <=> H+ + dTDP + alpha-L-Rha-(1->3)-beta-L-Rha-(1->4)-alpha-D-GlcNAc-PP-Und (rxn59808)